Proteins involved in steps during passage through prophase

Organism: Plasmodium falciparum 3D7
Source: Malaria Parasite Metabolic Pathways (MPMP)

Category: Genetic Information Processing > Chromosome structure (Mitosis and Chromosome Separation)

Proteins in the map:
- anaphase-promoting complex subunit 3, putative: PF3D7_0501700
- APC: PF3D7_0624500 (anaphase-promoting complex subunit 11, putative); PF3D7_1217600 (anaphase-promoting complex subunit 10, putative)
- Aurora kinase (EC 2.7.11.1): PF3D7_0309200 (serine/threonine protein kinase ark2, putative); PF3D7_0605300 (erine/threonine protein kinase ark1)
- CAP-D: PF3D7_1403300 (tetratricopeptide repeat protein, putative)
- CAP-H: PF3D7_1304000 (condensin complex subunit 2, putative, caph)
- MCAK Cut7: PF3D7_1245100 (kinesin-13, putative)
- nse4: PF3D7_0509900 (nse4 domain-containing protein, putative)
- PP1 (EC 3.1.3.16): PF3D7_0314400 (serine/threonine protein phosphatase 6, putative); PF3D7_1414400 (serine/threonine protein phosphatase PP1); PF3D7_1423300 (serine/threonine protein phosphatase 7); PF3D7_1466100 (protein phosphatase containing kelch-like domains)
- pre-mRNA-splicing factor cef1, putative: PF3D7_1033600
- Rad21: PF3D7_1130700 (structural maintenance of chromosomes protein 1, putative)
- Separase (EC 3.4.22.49): PF3D7_0809600 (peptidase family C50, putative separase, putative)
- Smc1: PF3D7_1403100 (condensin complex subunit 1, putative, capd2)
- Smc2: PF3D7_0204000 (condensin-2 complex subunit h2, putative; caph2); PF3D7_1135600 (condensin-2 complex subunit d3, putative); PF3D7_1318400 (structural maintenance of chromosomes protein 2); PF3D7_1448200 (condensin-2 complex subunit g2)
- Smc3: PF3D7_0414000 (structural maintenance of chromosomes protein 3, putative)
- Smc4: PF3D7_0509100 (structural maintenance of chromosomes protein 4)
- SOC3: PF3D7_1440600 (protein soc3, putative)
- Topo II (EC 5.99.1.3): PF3D7_1433500 (DNA topoisomerase 2)
